3 reactions in ModelSEED biochemistry, ordered through shared intermediates.

1. S-Adenosyl-L-methionine + Phloroglucinol <=> S-Adenosyl-homocysteine + H+ + 3,5-Dihydroxyanisole
  RXN-9020.c, rxn25310
2. S-Adenosyl-L-methionine + 3,5-Dihydroxyanisole <=> S-Adenosyl-homocysteine + H+ + 1-Hydroxy-3,5-dimethoxybenzene
  RXN-9021.c, rxn25311
3. S-Adenosyl-L-methionine + 1-Hydroxy-3,5-dimethoxybenzene <=> S-Adenosyl-homocysteine + H+ + 1,3,5-trimethoxybenzene
  RXN-9022.c, rxn25312

Name of this MetaCyc pathway: 1,3,5-trimethoxybenzene biosynthesis
Classes: Aromatic Compound Biosynthesis; Secondary Metabolite Biosynthesis